Organism: Homo sapiens
Modification: phosphorylation

Substrates and sites (the sources may list a subunit or partner of the modifying enzyme):
1. IREB2: Ser157 [SIGNOR; PMID 18574241]
2. KMT5A: Ser100 [SIGNOR; PMID 20966048]
3. MAPK6: Ser684 [SIGNOR; PMID 20236090]; Ser688 [SIGNOR; PMID 20236090]; Thr698 [SIGNOR; PMID 20236090]; Ser705 [SIGNOR; PMID 20236090]
4. SIRT2: Ser368 [SIGNOR; PMID 17488717]
5. TP53: Ser315 [SIGNOR; PMID 10644693]
6. WEE1: Ser123 [REACH, RLIMS-P, SIGNOR; PMID 23051732]; Ser139 [REACH, SIGNOR; PMID 23051732]

Enzyme: CDC14A
Protein name: Dual specificity protein phosphatase CDC14A